EutR - Pseudomonadaceae
Pseudomonadaceae, RegPrecise 3

Biological process: Ethanolamine utilization
Effector: Ethanolamine
Regulator family: RpiR
Regulator type: Transcription factor
Genomes: Pseudomonas aeruginosa PAO1 (5 genes); Pseudomonas fluorescens Pf-5 (5 genes)
Most common sites: AATGTAGTGAAAAAAACATT, CATGTAGCGTCTATTACATA, TATGAAATAAAAACGACATC

Regulated gene orthologs, most conserved first:
- eutR (Transcriptional regulator of ethanolamine utilization, RpiR family): 2 of 2 genomes (PA5506, PFL_2247)
- COG1335 (Amidases related to nicotinamidase): 2 of 2 genomes (PA5507, PFL_2246)
- eutB (glutamine synthetase family protein): 2 of 2 genomes (PA5508, PFL_2245)
- eutA (putative N-formylglutamate amidohydrolase family protein): 2 of 2 genomes (PA5509, PFL_2244)
- eutT (Ethanolamine permease, APC family): 2 of 2 genomes (PA5510, PFL_2243)
